CHPF2 (Homo sapiens): relations recorded in Recon X
Pathway Commons derived these pairs by rule from the database's reactions. Any PMIDs belong to those reactions, and may not test the pair.

CHPF2 catalyses a step that follows the step catalysed by CHST11 [PMID 1147079, 10722746, 10781601, 11056388, 11514575, 12080076 and 6 more]; CHST12 [PMID 1147079, 10722746, 10781601, 11056388, 11514575, 12080076 and 6 more]; CHST13 [PMID 1147079, 10722746, 10781601, 11056388, 11514575, 12080076 and 6 more]; CHST14 [PMID 1147079, 10722746, 10781601, 11056388, 11514575, 12080076 and 6 more]; CHST3 [PMID 8991509, 9714738, 9883891, 10781596, 10913333, 10956661 and 6 more]; CHST7 [PMID 8991509, 9714738, 9883891, 10781596, 10913333, 10956661 and 6 more]; UST [PMID 10187838, 11514575, 12145278, 12512856, 12716890, 12761225 and 1 more].
CHPF2 catalyses a step that precedes the step catalysed by CHPF [PMID 11514575, 11788602, 12145278, 12163485, 12446672, 12512856 and 3 more]; CHSY1 [PMID 11514575, 11788602, 12145278, 12163485, 12446672, 12512856 and 3 more]; CHSY3 [PMID 11514575, 11788602, 12145278, 12163485, 12446672, 12512856 and 3 more]; CSGALNACT1 [PMID 11514575, 11788602, 12145278, 12163485, 12446672, 12512856 and 3 more]; CSGALNACT2 [PMID 11514575, 11788602, 12145278, 12163485, 12446672, 12512856 and 3 more]; ENTPD4 [PMID 9556635, 10393803, 10858452, 11514575, 12145278, 12512856 and 3 more].
CHPF2 controls consumption of UDP-alpha-D-glucuronate(3-) [PMID 11514575, 12145278, 12512856, 12716890, 12761225, 12907687 and 3 more].
CHPF2 controls production of UDP(3-) [PMID 11514575, 12145278, 12512856, 12716890, 12761225, 12907687 and 3 more]; chondroitin sulfate E (GalNAc4,6diS-GlcA), precursor 3 [PMID 11514575, 12145278, 12512856, 12716890, 12761225, 12907687].